Pathway figure: Intriguing Thyroid Hormones–Lung Cancer Association as Exemplification of the Thyroid Hormones–Cancer Association: Three Decades of Evolving Research
Paper: The Intriguing Thyroid Hormones–Lung Cancer Association as Exemplification of the Thyroid Hormones–Cancer Association: Three Decades of Evolving Research. Maria V. Deligiorgi, et al. Int J Mol Sci. 2022 Jan;23(1):436. PMC8745569, F1
Possible Homo sapiens genes, matched automatically to the figure's text: MTOR, TRO, CRYM
Possible Mus musculus genes, matched automatically to the figure's text: Mtor, Cor, Tro, di, ap, Crym

Caption: The main signaling cascades implicated in the four types of TH actions. A. Type 1 comprises the nuclear TRs-dependent TH actions, induced by recruitment of TRs to TREs. Binding of T3 (represented by the brown triangle) to TRs results in dissociation of CoR from the TR/RXR hetero-dimers and recruitment of CoA, inducing target gene transcription. B. Type 2 comprises the TRs-dependent actions of TH exerted through tethering to other chromatin proteins binding of T3-bound TRs to DNA. C. Type 3 TH actions comprises the nuclear TRs-independent TH actions exerted through direct or indirect binding to DNA. Especially, interaction of T3 with cytoplasmic TRs or with the truncated TRα isoforms p30 TRα1 at the plasma membrane stimulates signaling transduction that results in promotion of transcription; D. Type 4 comprises various nuclear TRs-independent TH actions as follows. D1. Binding of T3 to integrin αvβ3 activates the Src/PI3K/Akt pathway, leading to the shuttling of cytoplasmic TRα to the nucleus, promoting transcription. D2. Binding of T4 (represented by the green rhombus) and of T3 to integrin αvβ3 activates PI3K/Akt and MAPK)/ERK1/2 pathways via PLCP and KCα. Activated MAPK induces the sodium proton ex-changer (Na+/H+), increases activity of the sodium pump (Na, K-ATPase), and modulates intracellular protein trafficking of proteins, such as ERα and TRβ1, from the cytoplasm to nucleus, promoting the transcription. Activated PI3K transduces also signaling that promotes transcription. D3. Type 4 includes also the TH actions on polymerization of actin. D4. Type 4 includes the action of T3 as regulator of Crym. Abbreviations: A, sodium pump Na, K-ATPase; Akt/protein kinase B (PKB); AP, actin polymerization; CoA, coactivators; CoR, corepressors E, sodium proton exchanger (Na+/H+); ERK, extracellular signal-regulated kinase; P, proteins; PI3K, PKCα, protein kinase Cα; PLC, phospholipase C; PKGII, type II cGMP-dependent protein kinase; MAPK, mitogen-activated protein kinase; mTOR, mammalian target of rapamycin; NOS nitric oxide synthase; NP, nucleoproteins; RXR, retinoic acid X receptor; TR, thyroid hormone receptor; TRα1, TRalpha isoform 1; TRβ1, TRbeta isoform 1; TREs, thyroid response elements.
